Regulator: SEBOX (SEBOX homeobox)
Species: Homo sapiens
Database: CollecTRI2
Regulator class: DNA-binding transcription factor
Content: signed links from curated resources and from text mining of abstracts (ExTRI2); counts in brackets are statements of an increase or a decrease

Activated targets (6):
- GBX2 (gastrulation brain homeobox 2): ExTRI2; PMID 25679966
- GDF9 (growth differentiation factor 9): ExTRI2; PMID 25679966
- MOS (MOS proto-oncogene, serine/threonine kinase): ExTRI2; PMID 25679966
- MT1A (metallothionein 1A): ExTRI2; PMID 25679966
- RPL23 (ribosomal protein L23): ExTRI2; PMID 25679966
- UBE2A (ubiquitin conjugating enzyme E2 A): ExTRI2; PMID 25679966

Targets with no sign in the literature, given a positive sign by the database's default rules (2):
- FIGLA (folliculogenesis specific bHLH transcription factor): ExTRI2; PMID 25679966
- PTPN4 (protein tyrosine phosphatase non-receptor type 4): ExTRI2; PMID 25679966
